MAVS: innate immunity interactions
Curated in InnateDB. Organism: Homo sapiens.

- MAVS physically associates with DDX58 (physical association). anti bait coimmunoprecipitation, epithelial cell, embryonic kidney cell line, PMID 23843640
- MAVS physically associates with NDFIP1 (physical association). anti bait coimmunoprecipitation, epithelial cell, embryonic kidney cell line, PMID 23087404
- MAVS physically associates with NLRP3 (physical association). anti tag coimmunoprecipitation, epithelial cell, kidney cell line, PMID 24048902
- NLRP3 physically associates with MAVS (physical association). coimmunoprecipitation, epithelial cell, embryonic kidney cell line, PMID 23582325
- NLRP3 physically associates with MAVS (physical association). coimmunoprecipitation, monocyte, peripheral blood, PMID 23582325